Reaction: 2 a reduced ferredoxin [iron-sulfur] cluster + H(+) + (25S)-3-oxocholest-4-en-26-al + O2 = 2 an oxidized ferredoxin [iron-sulfur] cluster + (25S)-3-oxocholest-4-en-26-oate + H2O
Mass and charge balanced.
Compounds:
- a reduced ferredoxin [iron-sulfur] cluster (MNXM169; metacycM:Reduced-ferredoxins), Fe2S2*8, charge 1, SMILES [*][*][Fe+2]1([*][*])[S-2][Fe+3]([*][*])([*][*])[S-2]1
- H(+) (MNXM1; mnx:PROTON), H, charge 1, SMILES [H+]
- (25S)-3-oxocholest-4-en-26-al (MNXM725977; chebi:83863), C27H42O2, charge 0, SMILES C[C@H](C=O)CCC[C@@H](C)[C@H]1CC[C@H]2[C@@H]3CCC4=CC(=O)CC[C@]4(C)[C@H]3CC[C@]12C
- O2 (MNXM735438; chebi:15379), O2, charge 0, SMILES O=O
- an oxidized ferredoxin [iron-sulfur] cluster (MNXM178; metacycM:Oxidized-ferredoxins), Fe2S2*8, charge 2, SMILES [*][*][Fe+3]1([*][*])[S-2][Fe+3]([*][*])([*][*])[S-2]1
- (25S)-3-oxocholest-4-en-26-oate (MNXM725965; chebi:71541), C27H41O3, charge -1, SMILES C[C@H](CCC[C@H](C)C(=O)[O-])[C@H]1CC[C@H]2[C@@H]3CCC4=CC(=O)CC[C@]4(C)[C@H]3CC[C@]12C
- H2O (WATER; mnx:WATER), H2O, charge 0, SMILES [H]O[H]

The same reaction in each source database:
- KEGG: (25S)-26-Oxocholest-4-en-3-one + 2 Reduced ferredoxin + 2 H+ + Oxygen <=> Delta4-Dafachronic acid + 2 Oxidized ferredoxin + H2O
- MetaCyc: (25S)-26-oxocholest-4-en-3-one + 2 a reduced ferredoxin [iron-sulfur] cluster + dioxygen + H+ => (25S)-3-oxocholest-4-en-26-oate + 2 an oxidized ferredoxin [iron-sulfur] cluster + H2O

Names: cholest-4-en-3-one 26-monooxygenase [(25S)-3-oxocholest-4-en-26-oate forming]
EC numbers: 1.14.15.29 (cholest-4-en-3-one 26-monooxygenase [(25S)-3-oxocholest-4-en-26-oate forming])
Source identifiers: KEGG R11356, MetaCyc RXN-12849
MetaNetX MNXR114653
